ELL2 (elongation factor, RNA polymerase II, 2)
Signalling relations curated in SPIKE. Organism: Homo sapiens.

- Interacts with: MED26 (Y2H) [PMID 17145710]; MED10 (Y2H) [PMID 17145710]; MED19 (Y2H) [PMID 17145710]